Type: protein
Organism: Homo sapiens

Targets:
1. [this protein] up-regulates the activity of SPHK2 by binding. PMID 20197547
2. [this protein] is a component of AIM2 inflammasome (complex). PMID 30288079
3. [this protein] is a component of Caspase 1 complex (complex); regulator modified by cleavage:Asp119. PMID 7721861
4. [this protein] is a component of NLRC4 inflammasome (complex). PMID 30288079
5. [this protein] is a component of NLRP1 inflammasome (complex). PMID 30288079
6. [this protein] is a component of NLRP3 inflammasome (complex). PMID 30288079
7. [this protein] is a component of Pyrin inflammasome (complex). PMID 30288079
8. [this protein] up-regulates the activity of PSEN1 by cleavage at Asp345. PMID 10069390
9. [this protein] up-regulates the activity of PSEN2 by cleavage at Asp329, Asp326. PMID 10069390
10. [this protein] down-regulates the activity of RNF31 by cleavage at Asp387, Asp348. PMID 32122970

Regulator: CASP1
Identifier: P29466
Protein name: Caspase-1